Reaction: D-glucose + Amylose = Starch + H2O
Not balanced or not checked.
Compounds:
- D-glucose (MNXM1364061; chebi:4167), C6H12O6, charge 0, SMILES OC[C@H]1OC(O)[C@H](O)[C@@H](O)[C@@H]1O
- Amylose (MNXM727744; seedM:cpd11735), C6H10O5*2, charge 0, SMILES [*]O[C@H]1O[C@H](CO)[C@@H]([*])[C@H](O)[C@H]1O
- Starch (MNXM725905; seedM:cpd11657)
- H2O (WATER; mnx:WATER), H2O, charge 0, SMILES [H]O[H]

The same reaction in each source database:
- ModelSEED: H2O + Starch = D-Glucose + Amylose

Names: Dextrin 6-alpha-D-glucanohydrolase; R02109; amylo-alpha-1,6-glucosidase
EC numbers: 3.2.1.33 (amylo-alpha-1,6-glucosidase)
Source identifiers: ModelSEED rxn06094
MetaNetX MNXR135130
